linoleate metabolites biosynthesis
Source: HumanCyc, through Pathway Commons. Organism: Homo sapiens.
Pathway Commons derived these pairs by rule from the database's reactions. Any PMIDs belong to those reactions, and may not test the pair.

Network:
CYP2C9 catalyses a step that precedes the step catalysed by EPHX1, EPHX2, EPHX3, EPHX4 [PMID 10729206].
linoleate is consumed under control of CYP2C9 [PMID 10729206].
vernolate is consumed under control of EPHX1, EPHX2, EPHX3, EPHX4.
acceptor is used to produce 13-oxo-9Z,11E-ODE(1-), 9-oxo-ODE(1-); hydrogen donor [PMID 423207, 1976062, 8301571, 14004224, 14257634, 15734728].
linoleate is used to produce 13(S)-HPODE(1-), 9(10)-EpOME(1-), 9(S)-HPODE(1-), trans-EKODE-(E)-Ib, vernolate.
13(S)-HPODE(1-) is used to produce 13(S)-HODE(1-), 9,12,13-trihydroxyoctadec-10-enoic acid, glutathione disulfide(2-).
glutathionate(1-) is used to produce glutathione disulfide(2-) [PMID 31912, 237878, 807573, 932033, 1569062, 2501828 and 29 more]; 13(S)-HODE(1-), 9(S)-HODE(1-).
9(S)-HPODE(1-) is used to produce 9(S)-HODE(1-), glutathione disulfide(2-).
9(S)-HODE(1-) is used to produce 9-oxo-ODE(1-), hydrogen donor.
9(10)-EpOME(1-) is used to produce 9,10-DiHOME(1-).
vernolate is used to produce 12,13-DiHOME(1-).
13(S)-HODE(1-) is used to produce 13-oxo-9Z,11E-ODE(1-), hydrogen donor.
CYP2C9 controls production of 9(10)-EpOME(1-), vernolate [PMID 10729206].
Each of EPHX1, EPHX2, EPHX3, EPHX4 controls production of 12,13-DiHOME(1-).
acceptor reacts with 13(S)-HODE(1-), 9(S)-HODE(1-).
13(S)-HPODE(1-) reacts with glutathionate(1-).
glutathionate(1-) reacts with 9(S)-HPODE(1-).

Genes (5): CYP2C9, EPHX1, EPHX2, EPHX3, EPHX4
Small molecules (17): 12,13-DiHOME(1-); 13(S)-HODE(1-); 13(S)-HPODE(1-); 13-oxo-9Z,11E-ODE(1-); 9(10)-EpOME(1-); 9(S)-HODE(1-); 9(S)-HPODE(1-); 9,10-DiHOME(1-); 9,12,13-trihydroxyoctadec-10-enoic acid; 9-oxo-ODE(1-); acceptor; glutathionate(1-); glutathione disulfide(2-); hydrogen donor; linoleate; trans-EKODE-(E)-Ib; vernolate